Organism: Helicobacter pylori (strain J99 / ATCC 700824) (Campylobacter pylori J99)

Sub-pathway: CMP-3-deoxy-D-manno-octulosonate from 3-deoxy-D-manno-octulosonate and CTP
Step 1 of 1: 3-deoxy-manno-octulosonate cytidylyltransferase, gene kdsB (jhp_0215), UniProt Q9ZMK4, EC 2.7.7.38
  3-deoxy-alpha-D-manno-oct-2-ulosonate + CTP = CMP-3-deoxy-beta-D-manno-octulosonate + diphosphate [RHEA:23448]
  Location: Cytoplasm
  Evidence for the pathway: by sequence model

Pathway: CMP-3-deoxy-D-manno-octulosonate biosynthesis (nucleotide-sugar biosynthesis) in Helicobacter pylori (strain J99 / ATCC 700824) (Campylobacter pylori J99).
